LINC01163 (Homo sapiens): relations recorded in Comparative Toxicogenomics Database

LINC01163 is affected by benzo[e]pyrene [PMID 30157460]; methapyrilene [PMID 30157460]; rotenone [PMID 29955902].